EC 2.7.11.24: mitogen-activated protein kinase (BRENDA) (part 23 of 24)

Names used (continued):
- mitogen-activated protein kinase 8; Homo sapiens, Rattus norvegicus, Mus musculus, Xenopus laevis, Danio rerio [Fleming 2000, Gupta 1996, Derijard 1995, Derijard 1994, Clerk 1998, Kyriakis 1994, Ito 1999, Yamanaka 2002, Whitmarsh 2001, Dong 2000, Yang 1997b, Tournier 1997, Fujii 2000]
- mitogen-activated protein kinase 8A; Cyprinus carpio [Hashimoto 1997]
- mitogen-activated protein kinase 8B; Cyprinus carpio [Hashimoto 1997]
- mitogen-activated protein kinase 9; Homo sapiens, Rattus norvegicus, Mus musculus [Fleming 2000, Gupta 1996, Sluss 1994, Kallunki 1994, Kyriakis 1994, Ito 1999]
- mitogen-activated protein kinase ERK-A; Drosophila melanogaster [Adams 2000, Biggs 1992, Biggs 1994]
- mitogen-activated protein kinase FUS3; Saccharomyces cerevisiae [Gartner 1992, Van Dyck 1992, Fujimura 1992, Elion 1990]
- mitogen-activated protein kinase HOG1; Saccharomyces cerevisiae, Candida albicans [Verhasselt 1997, Brewster 1993, San Jose 1996]
- mitogen-activated protein kinase homolog 1; Arabidopsis thaliana, Petunia x hybrida [Theologis 2000, Mizoguchi 1994, Decroocq-Ferrant 1995]
- mitogen-activated protein kinase homolog 2; Arabidopsis thaliana [Theologis 2000, Mizoguchi 1994]
- mitogen-activated protein kinase homolog 3; Arabidopsis thaliana [Mizoguchi 1993]
- mitogen-activated protein kinase homolog 4; Arabidopsis thaliana [Mizoguchi 1993]
- mitogen-activated protein kinase homolog 5; Arabidopsis thaliana [Mizoguchi 1993]
- mitogen-activated protein kinase homolog 6; Arabidopsis thaliana [Lin 1999, Mizoguchi 1993]
- mitogen-activated protein kinase homolog D5; Pisum sativum [Stafstrom 1993]
- mitogen-activated protein kinase homolog MMK1; Medicago sativa [Jonak 1993, Duerr 1993]
- mitogen-activated protein kinase homolog MMK2; Medicago sativa [Jonak 1995]
- mitogen-activated protein kinase homolog NTF3; Nicotiana tabacum [Wilson 1995, Wilson 1993]
- mitogen-activated protein kinase homolog NTF4; Nicotiana tabacum [Wilson 1995]
- mitogen-activated protein kinase homolog NTF6; Nicotiana tabacum [Wilson 1995]
- mitogen-activated protein kinase KSS1; Saccharomyces cerevisiae [Rieger 1997, Gartner 1992, Courchesne 1989]
- mitogen-activated protein kinase p44erk1; Homo sapiens [Charest 1993, Owaki 1992]
- mitogen-activated protein kinase SLT2/MPK1; Saccharomyces cerevisiae [Johnston 1994, Mazzoni 1993]
- mitogen-activated protein kinase spk1; Schizosaccharomyces pombe [Gotoh 1993, Toda 1991]
- mitogen-activated protein kinase spm1; Schizosaccharomyces pombe [Zaitsevskaya-Carter 1997, Toda 1996]
- mitogen-activated protein kinase sty1; Schizosaccharomyces pombe [Shiozaki 1996, Millar 1995]
- mitogen-activated protein kinase sur-1; Caenorhabditis elegans [Wu 1994, Lackner 1994]
- mitogen-activated protein kinase/extracellular signal-regulated kinase 1/2 kinase; Homo sapiens [Chung 2009]
- mitogen-activated protein kinase6; Arabidopsis thaliana [Kang 2015]
- MMK2; Medicago sativa [Jonak 1995, Jonak 2004]
- MMK3; Medicago sativa [Jonak 2004]
- MPK; Populus trichocarpa, Musa acuminata [Nicole 2006, Asif 2014]
- MPK1; Echinococcus multilocularis, Solanum lycopersicum [Spiliotis 2006, Ding 2018]
- Mpk1p; Saccharomyces cerevisiae [Edmunds 2004]
- MPK2; Echinococcus multilocularis, Pisum sativum [Gelmedin 2008, Ortiz-Masia 2008]
- MPK20; Solanum lycopersicum [Chen 2018]
- MPK3; Arabidopsis thaliana [Leissing 2016, Rayapuram 2018]
- MPK4; Arabidopsis thaliana [Andreasson 2005, Leissing 2016, Rayapuram 2018]
- MPK6; Arabidopsis thaliana [Leissing 2016, Han 2014, Kohoutova 2015, Kang 2015, Rayapuram 2018]
- MsERK1; Medicago sativa [Duerr 1993]
- MSK1; Mus musculus [Beck 2009]
- p38; eukaryota, Mus musculus, Homo sapiens, Lymnaea stagnalis, Biomphalaria glabrata, Rattus norvegicus [Adams 2001, Han 1994, Biondi 2003, Ratner 2001, Hofmann 2004, Pelaia 2003, Uddin 2004, Zelck 2007, Kawasaki 2008, Montalban 2008, Lee 2008a, Binet 2008, Chen 2010, Kawai 2009, Yanti 2009, Ma 2014, Naidu 2016, Qin 2018]
- p38 alpha mitogen-activated protein kinase; Mus musculus [Koch 2010]
- p38 MAP kinase; Danio rerio, Homo sapiens, Rattus norvegicus, Mus musculus, Echinococcus multilocularis [Fujii 2000, Tudan 2004, Lee 2005, Brancho 2003, Patel 2008, Gelmedin 2008, Cogan 2008, Montalban 2008, Lee 2008b, Laufer 2008, Kawai 2009]
- p38 MAP kinase alpha; Mus musculus [Szafranska 2005b]
- p38 MAPK; Mus musculus, Rattus norvegicus, Gallus gallus, Homo sapiens, Salmo salar [Brancho 2003, Samuvel 2005, Kong 2005, Miller 2005, Champelovier 2007, Lewthwaite 2006, Hansen 2007, Liu 2008b, Abidi 2008, Pettus 2008, Sato 2008, Lizarraga-Mollinedo 2010, Sakurai 2016, Koeberle 2015]
- p38 MAPKalpha; Homo sapiens, Mus musculus [Szafranska 2005a, Szafranska 2005b]
- p38 mitogen activated protein kinase; Homo sapiens [Laufer 2008, Lumeras 2009]
- p38 mitogen-activated protein kinase; Homo sapiens, Rattus norvegicus, Mus musculus, Salmo salar, Mammalia [Hu 1999, Hofmann 2004, Samuvel 2005, Diskin 2007, Hansen 2007, Abidi 2008, Binet 2008, Sato 2008, Kawai 2009, Soegaard-Madsen 2010, Montalban 2010, Kamenecka 2009, Karcher 2009, Hope 2009, da Costa 2010, Faugaret 2009, Koeberle 2015]
- p38 mitogen-activated protein kinase alpha; Homo sapiens, Mus musculus [Szafranska 2005a, Szafranska 2005b]
- p38 mitogen-activated protein MAP kinase; Mus musculus [Hedrick 2006]
- p38 protein; Homo sapiens [Kawai 2009]
- p38-2; Homo sapiens [Stein 1997]
- p38-delta mitogen-activated protein kinase; Homo sapiens, Rattus norvegicus [Hu 1999]
- p38-MAPK; Mus musculus, Homo sapiens, Rattus norvegicus, Sus scrofa, Oryctolagus cuniculus, Canis lupus familiaris [Ravingerova 2003]
- p38a; Salmo salar [Hansen 2007]
- p38a MAP kinase; Mus musculus [Diskin 2007]

References:
[Theologis 2000] Theologis, A.; Ecker, J.R.; Palm, C.J.; et al. Sequence and analysis of chromosome 1 of the plant Arabidopsis thaliana (2000), Nature, 408, 816-820.
[Adams 2000] Adams, M.D.; Celniker, S.E.; Holt, R.A.; Evans, C.A.; Gocayne, J.D.; et al. The genome sequence of Drosophila melanogaster (2000), Science, 287, 2185-2195.
[Adams 2001] Adams, J.A. Kinetic and catalytic mechanisms of protein kinases (2001), Chem. Rev., 101, 2271-2290.
[Johnston 1994] Johnston, M.; Andrews, S.; Brinkman, R.; Cooper, J.; Ding, H.; Dover, J.; Du, Z.; Favello, A.; Fulton, L.; Gattung, S.; et al. Complete nucleotide sequence of Saccharomyces cerevisiae chromosome VIII (1994), Science, 265, 2077-2082.
[Biggs 1992] Biggs, W.H.; Zipursky, S.L. Primary structure, expression, and signal-dependent tyrosine phosphorylation of a Drosophila homolog of extracellular signal-regulated kinase (1992), Proc. Natl. Acad. Sci. USA, 89, 6295-6299.
[Lin 1999] Lin, X.; Kaul, S.; Rounsley, S.; Shea, T.P.; Benito, M.I.; Town, C.D.; Fujii, C.Y.; Mason, T.; Bowman, C.L.; Barnstead, M.; Feldblyum, T.V.; Buell, C.R.; Ketchum, K.A.; Lee, J.; Ronning, C.M.; Koo, H.L.; Moffat, K.S.; Cronin, L.A.; Shen, M.; Pai, G.; Van Aken, S.; Umayam, L.; Tallon, L.J.; Gill, J.E.; Venter, J.C.; et al. Sequence and analysis of chromosome 2 of the plant Arabidopsis thaliana (1999), Nature, 402, 761-768.
[Hu 1999] Hu, M.C.; Wang, Y.P.; Mikhail, A.; Qiu, W.R.; Tan, T.H. Murine p38-delta mitogen-activated protein kinase, a developmentally regulated protein kinase that is activated by stress and proinflammatory cytokines (1999), J. Biol. Chem., 274, 7095-7102.
[Hashimoto 1997] Hashimoto, H.; Matsuo, Y.; Yokoyama, Y.; Toyohara, H.; Sakaguchi, M. Structure and expression of carp mitogen-activated protein kinases homologous to mammalian JNK/SAPK (1997), J. Biochem., 122, 381-386.
[Rieger 1997] Rieger, M.; Bruckner, M.; Schafer, M.; Muller-Auer, S. Sequence analysis of 203 kilobases from Saccharomyces cerevisiae chromosome VII (1997), Yeast, 13, 1077-1090.
[Gartner 1992] Gartner, A.; Nasmyth, K.; Ammerer, G. Signal transduction in Saccharomyces cerevisiae requires tyrosine and threonine phosphorylation of FUS3 and KSS1 (1992), Genes Dev., 6, 1280-1292.
[Courchesne 1989] Courchesne, W.E.; Kunisawa, R.; Thorner, J. A putative protein kinase overcomes pheromone-induced arrest of cell cycling in S. cerevisiae (1989), Cell, 58, 1107-1119.
[Van Dyck 1992] Van Dyck, L.; Purnelle, B.; Skala, J.; Goffeau, A. An 11.4 kb DNA segment on the left arm of yeast chromosome II carries the carboxypeptidase Y sorting gene PEP1, as well as ACH1, FUS3 and a putative ARS (1992), Yeast, 8, 769-776.
[Fujimura 1992] Fujimura, H.A. The DAC2/FUS3 protein kinase is not essential for transcriptional activation of the mating pheromone response pathway in Saccharomyces cerevisiae (1992), Mol. Gen. Genet., 235, 450-452.
[Elion 1990] Elion, E.A.; Grisafi, P.L.; Fink, G.R. FUS3 encodes a cdc2+/CDC28-related kinase required for the transition from mitosis into conjugation (1990), Cell, 60, 649-664.
[Charest 1993] Charest, D.L.; Mordret, G.; Harder, K.W.; Jirik, F.; Pelech, S.L. Molecular cloning, expression, and characterization of the human mitogen-activated protein kinase p44erk1 (1993), Mol. Cell. Biol., 13, 4679-4690.
[Owaki 1992] Owaki, H.; Makar, R.; Boulton, T.G.; Cobb, M.H.; Geppert, T.D. Extracellular signal-regulated kinases in T cells: characterization of human ERK1 and ERK2 cDNAs (1992), Biochem. Biophys. Res. Commun., 182, 1416-1422.
[Gotoh 1993] Gotoh, Y.; Nishida, E.; Shimanuki, M.; Toda, T.; Imai, Y.; Yamamoto, M. Schizosaccharomyces pombe Spk1 is a tyrosine-phosphorylated protein functionally related to Xenopus mitogen-activated protein kinase (1993), Mol. Cell. Biol., 13, 6427-6434.
[Toda 1991] Toda, T.; Shimanuki, M.; Yanagida, M. Fission yeast genes that confer resistance to staurosporine encode an AP-1-like transcription factor and a protein kinase related to the mammalian ERK1/MAP2 and budding yeast FUS3 and KSS1 kinases (1991), Genes Dev., 5, 60-73.
[Verhasselt 1997] Verhasselt, P.; Volckaert, G. Sequence analysis of a 37.6 kbp cosmid clone from the right arm of Saccharomyces cerevisiae chromosome XII, carrying YAP3, HOG1, SNR6, tRNA-Arg3 and 23 new open reading frames, among which several homologies to proteins involved in cell division control and to mammalian growth factors and other animal proteins are found (1997), Yeast, 13, 241-250.
[Brewster 1993] Brewster, J.L.; de Valoir, T.; Dwyer, N.D.; Winter, E.; Gustin, M.C. An osmosensing signal transduction pathway in yeast (1993), Science, 259, 1760-1763.
[Wu 1994] Wu, Y.; Han, M. Suppression of activated Let-60 ras protein defines a role of Caenorhabditis elegans Sur-1 MAP kinase in vulval differentiation (1994), Genes Dev., 8, 147-159.
[Lackner 1994] Lackner, M.R.; Kornfeld, K.; Miller, L.M.; Horvitz, H.R.; Kim, S.K. A MAP kinase homolog, mpk-1, is involved in ras-mediated induction of vulval cell fates in Caenorhabditis elegans (1994), Genes Dev., 8, 160-173.
[Biggs 1994] Biggs, W.H.; Zavitz, K.H.; Dickson, B.; van der Straten, A.; Brunner, D.; Hafen, E.; Zipursky, S.L. The Drosophila rolled locus encodes a MAP kinase required in the sevenless signal transduction pathway (1994), EMBO J., 13, 1628-1635.
[Fleming 2000] Fleming, Y.; Armstrong, C.G.; Morrice, N.; Paterson, A.; Goedert, M.; Cohen, P. Synergistic activation of stress-activated protein kinase 1/c-Jun N-terminal kinase (SAPK1/JNK) isoforms by mitogen-activated protein kinase kinase 4 (MKK4) and MKK7 (2000), Biochem. J., 352, 145-154.
[Gupta 1996] Gupta, S.; Barrett, T.; Whitmarsh, A.J.; Cavanagh, J.; Sluss, H.K.; Derijard, B.; Davis, R.J. Selective interaction of JNK protein kinase isoforms with transcription factors (1996), EMBO J., 15, 2760-2770.
[Derijard 1995] Derijard, B.; Raingeaud, J.; Barrett, T.; Wu, I.H.; Han, J.; Ulevitch, R.J.; Davis, R.J. Independent human MAP-kinase signal transduction pathways defined by MEK and MKK isoforms (1995), Science, 267, 682-685.
[Derijard 1994] Derijard, B.; Hibi, M.; Wu, I.H.; Barrett, T.; Su, B.; Deng, T.; Karin, M.; Davis, R.J. JNK1: a protein kinase stimulated by UV light and Ha-Ras that binds and phosphorylates the c-Jun activation domain (1994), Cell, 76, 1025-1037.
[Sluss 1994] Sluss, H.K.; Barrett, T.; Derijard, B.; Davis, R.J. Signal transduction by tumor necrosis factor mediated by JNK protein kinases (1994), Mol. Cell. Biol., 14, 8376-8384.
[Kallunki 1994] Kallunki, T.; Su, B.; Tsigelny, I.; Sluss, H.K.; Derijard, B.; Moore, G.; Davis, R.; Karin, M. JNK2 contains a specificity-determining region responsible for efficient c-Jun binding and phosphorylation (1994), Genes Dev., 8, 2996-3007.
[Han 1994] Han, J.; Lee, J.D.; Bibbs, L.; Ulevitch, R.J. A MAP kinase targeted by endotoxin and hyperosmolarity in mammalian cells (1994), Science, 265, 808-811.
[Clerk 1998] Clerk, A.; Fuller, S.J.; Michael, A.; Sugden, P.H. Stimulation of "stress-regulated" mitogen-activated protein kinases (stress-activated protein kinases/c-Jun N-terminal kinases and p38-mitogen-activated protein kinases) in perfused rat hearts by oxidative and other stresses (1998), J. Biol. Chem., 273, 7228-7234.
[Kyriakis 1994] Kyriakis, J.M.; Banerjee, P.; Nikolakaki, E.; Dai, T.; Rubie, E.A.; Ahmad, M.F.; Avruch, J.; Woodgett, J.R. The stress-activated protein kinase subfamily of c-Jun kinases (1994), Nature, 369, 156-160.
[Mazzoni 1993] Mazzoni, C.; Zarov, P.; Rambourg, A.; Mann, C. The SLT2 (MPK1) MAP kinase homolog is involved in polarized cell growth in Saccharomyces cerevisiae (1993), J. Cell. Biol., 123, 1821-1833.
[Stafstrom 1993] Stafstrom, J.P.; Altschuler, M.; Anderson, D.H. Molecular cloning and expression of a MAP kinase homologue from pea (1993), Plant Mol. Biol., 22, 83-90.
[Jonak 1993] Jonak, C.; Pay, A.; Bogre, L.; Hirt, H.; Heberle-Bors, E. The plant homologue of MAP kinase is expressed in a cell cycle-dependent and organ-specific manner (1993), Plant J., 3, 611-617.
[Duerr 1993] Duerr, B.; Gawienowski, M.; Ropp, T.; Jacobs, T. MsERK1: a mitogen-activated protein kinase from a flowering plant (1993), Plant Cell, 5, 87-96.
[Shiozaki 1996] Shiozaki, K.; Russell, P. Conjugation, meiosis, and the osmotic stress response are regulated by Spc1 kinase through Atf1 transcription factor in fission yeast (1996), Genes Dev., 10, 2276-2288.
[Millar 1995] Millar, J.B.; Buck, V.; Wilkinson, M.G. Pyp1 and Pyp2 PTPases dephosphorylate an osmosensing MAP kinase controlling cell size at division in fission yeast (1995), Genes Dev., 9, 2117-2130.
[Stein 1997] Stein, B.; Yang, M.X.; Young, D.B.; Janknecht, R.; Hunter, T.; Murray, B.W.; Barbosa, M.S. P38-2, a novel mitogen-activated protein kinase with distinct properties (1997), J. Biol. Chem., 272, 19509-19517.
[Mizoguchi 1994] Mizoguchi, T.; Gotoh, Y.; Nishida, E.; Yamaguchi-Shinozaki, K.; Hayashida, N.; Iwasaki, T.; Kamada, H.; Shinozaki, K. Characterization of two cDNAs that encode MAP kinase homologues in Arabidopsis thaliana and analysis of the possible role of auxin in activating such kinase activities in cultured cells (1994), Plant J., 5, 111-122.
[Mizoguchi 1993] Mizoguchi, T.; Hayashida, N.; Yamaguchi-Shinozaki, K.; Kamada, H.; Shinozaki, K. ATMPKs: a gene family of plant MAP kinases in Arabidopsis thaliana (1993), FEBS Lett., 336, 440-444.
[Jonak 1995] Jonak, C.; Kiegerl, S.; Lloyd, C.; Chan, J.; Hirt, H. MMK2, a novel alfalfa MAP kinase, specifically complements the yeast MPK1 function (1995), Mol. Gen. Genet., 248, 686-694.
[Wilson 1995] Wilson, C.; Anglmayer, R.; Vicente, O.; Heberle-Bors, E. Molecular cloning, functional expression in Escherichia coli, and characterization of multiple mitogen-activated-protein kinases from tobacco (1995), Eur. J. Biochem., 233, 249-257.
[Wilson 1993] Wilson, C.; Eller, N.; Gartner, A.; Vicente, O.; Heberle-Bors, E. Isolation and characterization of a tobacco cDNA clone encoding a putative MAP kinase (1993), Plant Mol. Biol., 23, 543-551.
[Decroocq-Ferrant 1995] Decroocq-Ferrant, V.; Decroocq, S.; Van Went, J.; Schmidt, E.; Kreis, M. A homologue of the MAP/ERK family of protein kinase genes is expressed in vegetative and in female reproductive organs of Petunia hybrida (1995), Plant Mol. Biol., 27, 339-350.
[Ito 1999] Ito, M.; Yoshioka, K.; Akechi, M.; Yamashita, S.; Takamatsu, N.; Sugiyama, K.; Hibi, M.; Nakabeppu, Y.; Shiba, T.; Yamamoto, K.I. JSAP1, a novel jun N-terminal protein kinase (JNK)-binding protein that functions as a Scaffold factor in the JNK signaling pathway (1999), Mol. Cell. Biol., 19, 7539-7548.
[Yamanaka 2002] Yamanaka, H.; Moriguchi, T.; Masuyama, N.; Kusakabe, M.; Hanafusa, H.; Takada, R.; Takada, S.; Nishida, E. JNK functions in the non-canonical Wnt pathway to regulate convergent extension movements in vertebrates (2002), EMBO Rep., 3, 69-75.
[Whitmarsh 2001] Whitmarsh, A.J.; Kuan, C.Y.; Kennedy, N.J.; Kelkar, N.; Haydar, T.F.; Mordes, J.P.; Appel, M.; Rossini, A.A.; Jones, S.N.; Flavell, R.A.; Rakic, P.; Davis, R.J. Requirement of the JIP1 scaffold protein for stress-induced JNK activation (2001), Genes Dev., 15, 2421-2432.
[Dong 2000] Dong, C.; Yang, D.D.; Tournier, C.; Whitmarsh, A.J.; Xu, J.; Davis, R.J.; Flavell, R.A. JNK is required for effector T-cell function but not for T-cell activation (2000), Nature, 405, 91-94.
[Yang 1997b] Yang, D.; Tournier, C.; Wysk, M.; Lu, H.T.; Xu, J.; Davis, R.J.; Flavell, R.A. Targeted disruption of the MKK4 gene causes embryonic death, inhibition of c-Jun NH2-terminal kinase activation, and defects in AP-1 transcriptional activity (1997), Proc. Natl. Acad. Sci. USA, 94, 3004-3009.
[Tournier 1997] Tournier, C.; Whitmarsh, A.J.; Cavanagh, J.; Barrett, T.; Davis, R.J. Mitogen-activated protein kinase kinase 7 is an activator of the c-Jun NH2-terminal kinase (1997), Proc. Natl. Acad. Sci. USA, 94, 7337-7342.
[San Jose 1996] San Jose, C.; Monge, R.A.; Perez-Diaz, R.; Pla, J.; Nombela, C. The mitogen-activated protein kinase homolog HOG1 gene controls glycerol accumulation in the pathogenic fungus Candida albicans (1996), J. Bacteriol., 178, 5850-5852.
[Zaitsevskaya-Carter 1997] Zaitsevskaya-Carter, T.; Cooper, J.A. Spm1, a stress-activated MAP kinase that regulates morphogenesis in S. pombe (1997), EMBO J., 16, 1318-1331.
[Toda 1996] Toda, T.; Dhut, S.; Superti-Furga, G.; Gotoh, Y.; Nishida, E.; Sugiura, R.; Kuno, T. The fission yeast pmk1+ gene encodes a novel mitogen-activated protein kinase homolog which regulates cell integrity and functions coordinately with the protein kinase C pathway (1996), Mol. Cell. Biol., 16, 6752-6764.
[Fujii 2000] Fujii, R.; Yamashita, S.; Hibi, M.; Hirano, T. Asymmetric p38 activation in zebrafish: its possible role in symmetric and synchronous cleavage (2000), J. Cell. Biol., 150, 1335-1348.
[Biondi 2003] Biondi, R.M.; Nebreda, A.R. Signalling specificity of Ser/Thr protein kinases through docking-site-mediated interactions (2003), Biochem. J., 372, 1-13.
[Ratner 2001] Ratner, A.J.; Bryan, R.; Weber, A.; Nguyen, S.; Barnes, D.; Pitt, A.; Gelber, S.; Cheung, A.; Prince, A. Cystic fibrosis pathogens activate Ca2+-dependent mitogen-activated protein kinases signaling pathways in airway epithelial cells (2001), J. Biol. Chem., 276, 19267-19275.
[Szafranska 2005a] Szafranska, A.E.; Luo, X.; Dalby, K.N. Following in vitro activation of mitogen-activated protein kinases by mass spectrometry and tryptic peptide analysis: purifying fully activated p38 mitogen-activated protein kinase alpha (2005), Anal. Biochem., 336, 1-10.
[Hofmann 2004] Hofmann, M.; Zaper, J.; Bernd, A.; Bereiter-Hahn, J.; Kaufmann, R.; Kippenberger, S. Mechanical pressure-induced phosphorylation of p38 mitogen-activated protein kinase in epithelial cells via Src and protein kinase C (2004), Biochem. Biophys. Res. Commun., 316, 673-679.
[Tudan 2004] Tudan, C.; Jackson, J.K.; Higo, T.T.; Hampong, M.; Pelech, S.L.; Burt, H.M. Calcium pyrophosphate dihydrate crystal associated induction of neutrophil activation and repression of TNF-alpha-induced apoptosis is mediated by the p38 MAP kinase (2004), Cell. Signal., 16, 211-221.
[Pelaia 2003] Pelaia, G.; Cuda, G.; Vatrella, A.; Fratto, D.; Tagliaferri, P.; Maselli, R.; Costanzo, F.S.; Marsico, S.A. Mitogen-activated protein kinases: new molecular targets for pharmacological treatment of inflammatory lung diseases (2003), Curr. Med. Chem., 2, 131-141.
[Andreasson 2005] Andreasson, E.; Jenkins, T.; Brodersen, P.; Thorgrimsen, S.; Petersen, N.H.; Zhu, S.; Qiu, J.L.; Micheelsen, P.; Rocher, A.; Petersen, M.; Newman, M.A.; Bjorn Nielsen, H.; Hirt, H.; Somssich, I.; Mattsson, O.; Mundy, J. The MAP kinase substrate MKS1 is a regulator of plant defense responses (2005), EMBO J., 24, 2579-2589.
[Szafranska 2005b] Szafranska, A.E.; Dalby, K.N. Kinetic mechanism for p38 MAP kinase alpha. A partial rapid-equilibrium random-order ternary-complex mechanism for the phosphorylation of a protein substrate (2005), FEBS J., 272, 4631-4645.
[Lee 2005] Lee, J.Y.; Yu, B.P.; Chung, H.Y. Activation mechanisms of endothelial NF-kappaB, IKK, and MAP kinase by tert-butyl hydroperoxide (2005), Free Radic. Res., 39, 399-409.
[Brancho 2003] Brancho, D.; Tanaka, N.; Jaeschke, A.; Ventura, J.J.; Kelkar, N.; Tanaka, Y.; Kyuuma, M.; Takeshita, T.; Flavell, R.A.; Davis, R.J. Mechanism of p38 MAP kinase activation in vivo (2003), Genes Dev., 17, 1969-1978.
[Edmunds 2004] Edmunds, J.W.; Mahadevan, L.C. MAP kinases as structural adaptors and enzymatic activators in transcription complexes (2004), J. Cell Sci., 117, 3715-3723.
[Samuvel 2005] Samuvel, D.J.; Jayanthi, L.D.; Bhat, N.R.; Ramamoorthy, S. A role for p38 mitogen-activated protein kinase in the regulation of the serotonin transporter: evidence for distinct cellular mechanisms involved in transporter surface expression (2005), J. Neurosci., 25, 29-41.
[Ravingerova 2003] Ravingerova, T.; Barancik, M.; Strniskova, M. Mitogen-activated protein kinases: a new therapeutic target in cardiac pathology (2003), Mol. Cell. Biochem., 247, 127-138.
[Kong 2005] Kong, J.Y.; Klassen, S.S.; Rabkin, S.W. Ceramide activates a mitochondrial p38 mitogen-activated protein kinase: a potential mechanism for loss of mitochondrial transmembrane potential and apoptosis (2005), Mol. Cell. Biochem., 278, 39-51.
[Miller 2005] Miller, A.L.; Webb, M.S.; Copik, A.J.; Wang, Y.; Johnson, B.H.; Kumar, R.; Thompson, E.B. p38 Mitogen-activated protein kinase (MAPK) is a key mediator in glucocorticoid-induced apoptosis of lymphoid cells: correlation between p38 MAPK activation and site-specific phosphorylation of the human glucocorticoid receptor at serine 211 (2005), Mol. Endocrinol., 19, 1569-1583.
[Jonak 2004] Jonak, C.; Nakagami, H.; Hirt, H. Heavy metal stress. Activation of distinct mitogen-activated protein kinase pathways by copper and cadmium (2004), Plant Physiol., 136, 3276-3283.
[Uddin 2004] Uddin, S.; Ah-Kang, J.; Ulaszek, J.; Mahmud, D.; Wickrema, A. Differentiation stage-specific activation of p38 mitogen-activated protein kinase isoforms in primary human erythroid cells (2004), Proc. Natl. Acad. Sci. USA, 101, 147-152.
[Diskin 2007] Diskin, R.; Engelberg, D.; Livnah, O. High-resolution diffracting crystals of intrinsically active p38alpha MAP kinase: a case study for low-throughput approaches (2007), Acta Crystallogr. Sect. D, 63, 260-265.
[Nicole 2006] Nicole, M.C.; Hamel, L.P.; Morency, M.J.; Beaudoin, N.; Ellis, B.E.; Seguin, A. MAP-ping genomic organization and organ-specific expression profiles of poplar MAP kinases and MAP kinase kinases (2006), BMC Genet., 7, 223.
[Zelck 2007] Zelck, U.E.; Gege, B.E.; Schmid, S. Specific inhibitors of mitogen-activated protein kinase and PI3-K pathways impair immune responses by hemocytes of trematode intermediate host snails (2007), Dev. Comp. Immunol., 31, 321-331.
[Champelovier 2007] Champelovier, P.; El Atifi, M.; Pautre, V.; Rostaing, B.; Berger, F.; Seigneurin, D. Specific inhibition of basal mitogen-activated protein kinases and phosphatidylinositol 3 kinase activities in leukemia cells: a possible therapeutic role for the kinase inhibitors (2007), Exp. Hematol., 36, 28-36.
[Hedrick 2006] Hedrick, M.N.; Olson, C.M.; Conze, D.B.; Bates, T.C.; Rincon, M.; Anguita, J. Control of Borrelia burgdorferi-specific CD4+-T-cell effector function by interleukin-12- and T-cell receptor-induced p38 mitogen-activated protein kinase activity (2006), Infect. Immun., 74, 5713-5717.
[Spiliotis 2006] Spiliotis, M.; Konrad, C.; Gelmedin, V.; Tappe, D.; Brueckner, S.; Moesch, H.U.; Brehm, K. Characterisation of EmMPK1, an ERK-like MAP kinase from Echinococcus multilocularis which is activated in response to human epidermal growth factor (2006), Int. J. Parasitol., 36, 1097-1112.
[Lewthwaite 2006] Lewthwaite, J.C.; Bastow, E.R.; Lamb, K.J.; Blenis, J.; Wheeler-Jones, C.P.; Pitsillides, A.A. A specific mechanomodulatory role for p38 MAPK in embryonic joint articular surface cell MEK-ERK pathway regulation (2006), J. Biol. Chem., 281, 11011-11018.
[Hansen 2007] Hansen, T.E.; Jorgensen, J.B. Cloning and characterisation of p38 MAP kinase from Atlantic salmon A kinase important for regulating salmon TNF-2 and IL-1beta expression (2007), Mol. Immunol., 44, 3137-3146.
[Kawasaki 2008] Kawasaki, T.; Choudhry, M.A.; Schwacha, M.G.; Fujimi, S.; Lederer, J.A.; Bland, K.I.; Chaudry, I.H. Trauma-hemorrhage inhibits splenic dendritic cell proinflammatory cytokine production via a mitogen-activated protein kinase process (2008), Am. J. Physiol. Cell Physiol., 294, C754-C764.
[Patel 2008] Patel, R.; Lebrun, L.A.; Wang, S.; Howett, L.J.; Thompson, P.A.; Appleman, J.R.; Li, B. ATLAS - a high-throughput affinity-based screening technology for soluble proteins: technology application using p38 MAP kinase (2008), Assay Drug Dev. Technol., 6, 55-68.
[Gelmedin 2008] Gelmedin, V.; Caballero-Gamiz, R.; Brehm, K. Characterization and inhibition of a p38-like mitogen-activated protein kinase (MAPK) from Echinococcus multilocularis: antiparasitic activities of p38 MAPK inhibitors (2008), Biochem. Pharmacol., 76, 1068-1081.
[Cogan 2008] Cogan, D.A.; Aungst, R.; Breinlinger, E.C.; Fadra, T.; Goldberg, D.R.; Hao, M.H.; Kroe, R.; Moss, N.; Pargellis, C.; Qian, K.C.; Swinamer, A.D. Structure-based design and subsequent optimization of 2-tolyl-(1,2,3-triazol-1-yl-4-carboxamide) inhibitors of p38 MAP kinase (2008), Bioorg. Med. Chem. Lett., 18, 3251-3255.
[Montalban 2008] Montalban, A.G.; Boman, E.; Chang, C.D.; Ceide, S.C.; Dahl, R.; Dalesandro, D.; Delaet, N.G.; Erb, E.; Gibbs, A.; Kahl, J.; Kessler, L.; Lundstroem, J.; Miller, S.; Nakanishi, H.; Roberts, E.; Saiah, E.; Sullivan, R.; Wang, Z.; Larson, C.J. Reverse alpha-ketoamide-based p38 MAP kinase inhibitors (2008), Bioorg. Med. Chem. Lett., 18, 5456-5459.
[Lee 2008a] Lee, P.Y.; Tsai, P.S.; Huang, Y.H.; Huang, C.J. Inhibition of toll-like receptor-4, nuclear factor-kappaB and mitogen-activated protein kinase by lignocaine may involve voltage-sensitive sodium channels (2008), Clin. Exp. Pharmacol. Physiol., 35, 1052-1058.
[Lee 2008b] Lee, S.J.; Park, S.S.; Lee, U.S.; Kim, W.J.; Moon, S.K. Signaling pathway for TNF-alpha-induced MMP-9 expression: Mediation through p38 MAP kinase, and inhibition by anti-cancer molecule magnolol in human urinary bladder cancer 5637 cells (2008), Int. Immunopharmacol., 8, 1821-1826.
[Liu 2008b] Liu, W.; Liang, Q.; Balzar, S.; Wenzel, S.; Gorska, M.; Alam, R. Cell-specific activation profile of extracellular signal-regulated kinase 1/2, Jun N-terminal kinase, and p38 mitogen-activated protein kinases in asthmatic airways (2008), J. Allergy Clin. Immunol., 121, 893-902.e2.
[Abidi 2008] Abidi, P.; Zhang, H.; Zaidi, S.M.; Shen, W.J.; Leers-Sucheta, S.; Cortez, Y.; Han, J.; Azhar, S. Oxidative stress-induced inhibition of adrenal steroidogenesis requires participation of p38 mitogen-activated protein kinase signaling pathway (2008), J. Endocrinol., 198, 193-207.
[Binet 2008] Binet, F.; Girard, D. Novel human neutrophil agonistic properties of arsenic trioxide: involvement of p38 mitogen-activated protein kinase and/or c-jun NH2-terminal MAPK but not extracellular signal-regulated kinases-1/2 (2008), J. Leukoc. Biol., 84, 1613-1622.
[Laufer 2008] Laufer, S.A.; Hauser, D.R.; Domeyer, D.M.; Kinkel, K.; Liedtke, A.J. Design, synthesis, and biological evaluation of novel tri- and tetrasubstituted imidazoles as highly potent and specific ATP-mimetic inhibitors of p38 MAP kinase: focus on optimized interactions with the enzymes surface-exposed front region (2008), J. Med. Chem., 51, 4122-4149.
[Pettus 2008] Pettus, L.H.; Xu, S.; Cao, G.Q.; Chakrabarti, P.P.; Rzasa, R.M.; Sham, K.; Wurz, R.P.; Zhang, D.; Middleton, S.; Henkle, B.; Plant, M.H.; Saris, C.J.; Sherman, L.; Wong, L.M.; Powers, D.A.; Tudor, Y.; Yu, V.; Lee, M.R.; Syed, R.; Hsieh, F.; Tasker, A.S. 3-amino-7-phthalazinylbenzoisoxazoles as a novel class of potent, selective, and orally available inhibitors of p38alpha mitogen-activated protein kinase (2008), J. Med. Chem., 51, 6280-6292.
[Sato 2008] Sato, K.; Hamanoue, M.; Takamatsu, K. Inhibitors of p38 mitogen-activated protein kinase enhance proliferation of mouse neural stem cells (2008), J. Neurosci. Res., 86, 2179-2189.
[Ortiz-Masia 2008] Ortiz-Masia, D.; Perez-Amador, M.A.; Carbonell, P.; Aniento, F.; Carbonell, J.; Marcote, M.J. Characterization of PsMPK2, the first C1 subgroup MAP kinase from pea (Pisum sativum L.) (2008), Planta, 227, 1333-1342.
[Chen 2010] Chen, B.; Ma, Y.; Meng, R.; Xiong, Z.; Zhang, C.; Chen, G.; Zhang, A.; Dong, Y. MG132, a proteasome inhibitor, attenuates pressure-overload-induced cardiac hypertrophy in rats by modulation of mitogen-activated protein kinase signals (2010), Acta Biochim. Biophys. Sin. (Shanghai), 42, 253-258.
[Kawai 2009] Kawai, K.; Saito, A.; Sudo, T.; Osada, H. A p38 mitogen-activated protein kinase inhibitor screening method using growth recovery of Escherichia coli as an index (2009), Anal. Biochem., 388, 128-133.
[Beck 2009] Beck, I.M.; Berghe, W.V.; Gerlo, S.; Bougarne, N.; Vermeulen, L.; De Bosscher, K.; Haegeman, G. Glucocorticoids and mitogen- and stress-activated protein kinase 1 inhibitors: possible partners in the combat against inflammation (2009), Biochem. Pharmacol., 77, 1194-1205.
[Yanti 2009] Yanti, H.K.; Lee, M.; Kim, D.; Hwang, J.K. Inhibitory effect of panduratin A on c-Jun N-terminal kinase and activator protein-1 signaling involved in Porphyromonas gingivalis supernatant-stimulated matrix metalloproteinase-9 expression in human oral epidermoid cells (2009), Biol. Pharm. Bull., 32, 1770-1775.
[Soegaard-Madsen 2010] Soegaard-Madsen, L.; Johansen, C.; Iversen, L.; Kragballe, K. Adalimumab therapy rapidly inhibits p38 mitogen-activated protein kinase activity in lesional psoriatic skin preceding clinical improvement (2010), Br. J. Dermatol., 162, 1216-1223.
[Chung 2009] Chung, E.J.; Brown, A.P.; Asano, H.; Mandler, M.; Burgan, W.E.; Carter, D.; Camphausen, K.; Citrin, D. In vitro and in vivo radiosensitization with AZD6244 (ARRY-142886), an inhibitor of mitogen-activated protein kinase/extracellular signal-regulated kinase 1/2 kinase (2009), Clin. Cancer Res., 15, 3050-3057.
[Montalban 2010] Montalban, A.G.; Boman, E.; Chang, C.D.; Ceide, S.C.; Dahl, R.; Dalesandro, D.; Delaet, N.G.; Erb, E.; Ernst, J.; Gibbs, A.; Kahl, J.; Kessler, L.; Lundstroem, J.; Miller, S.; Nakanishi, H.; Roberts, E.; Saiah, E.; Sullivan, R.; Wang, Z.; Larson, C.J. KR-003048, a potent, orally active inhibitor of p38 mitogen-activated protein kinase (2010), Eur. J. Pharmacol., 632, 93-102.
[Kamenecka 2009] Kamenecka, T.; Habel, J.; Duckett, D.; Chen, W.; Ling, Y.Y.; Frackowiak, B.; Jiang, R.; Shin, Y.; Song, X.; LoGrasso, P. Structure-activity relationships and X-ray structures describing the selectivity of aminopyrazole inhibitors for c-Jun N-terminal kinase 3 (JNK3) over p38 (2009), J. Biol. Chem., 284, 12853-12861.
[Karcher 2009] Karcher, S.C.; Laufer, S.A. Aza-analogue dibenzepinone scaffolds as p38 mitogen-activated protein kinase inhibitors: design, synthesis, and biological data of inhibitors with improved physicochemical properties (2009), J. Med. Chem., 52, 1778-1782.
[Lumeras 2009] Lumeras, W.; Caturla, F.; Vidal, L.; Esteve, C.; Balague, C.; Orellana, A.; Dominguez, M.; Roca, R.; Huerta, J.M.; Godessart, N.; Vidal, B. Design, synthesis, and structure-activity relationships of aminopyridine N-oxides, a novel scaffold for the potent and selective inhibition of p38 mitogen activated protein kinase (2009), J. Med. Chem., 52, 5531-5545.
[Koch 2010] Koch, P.; Jahns, H.; Schattel, V.; Goettert, M.; Laufer, S. Pyridinylquinoxalines and pyridinylpyridopyrazines as lead compounds for novel p38 alpha mitogen-activated protein kinase inhibitors (2010), J. Med. Chem., 53, 1128-1137.
[Lizarraga-Mollinedo 2010] Lizarraga-Mollinedo, E.; Fernandez-Millan, E.; de Miguel-Santos, L.; Martinez-Honduvilla, C.J.; Alvarez, C.; Escriva, F. Early undernutrition increases glycogen content and reduces the activated forms of GSK3, AMPK, p38 MAPK, and JNK in the cerebral cortex of suckling rats (2010), J. Neurochem., 112, 123-133.
[Hope 2009] Hope, H.R.; Anderson, G.D.; Burnette, B.L.; Compton, R.P.; Devraj, R.V.; Hirsch, J.L.; Keith, R.H.; Li, X.; Mbalaviele, G.; Messing, D.M.; Saabye, M.J.; Schindler, J.F.; Selness, S.R.; Stillwell, L.I.; Webb, E.G.; Zhang, J.; Monahan, J.B. Anti-inflammatory properties of a novel N-phenyl pyridinone inhibitor of p38 mitogen-activated protein kinase: preclinical-to-clinical translation (2009), J. Pharmacol. Exp. Ther., 331, 882-895.
[da Costa 2010] da Costa, S.V.; Roela, R.A.; Junqueira, M.S.; Arantes, C.; Brentani, M.M. The role of p38 mitogen-activated protein kinase in serum-induced leukemia inhibitory factor secretion by bone marrow stromal cells from pediatric myelodysplastic syndromes (2010), Leuk. Res., 34, 507-512.
[Faugaret 2009] Faugaret, D.; Dauba, A.; Baron, C.; Velge-Roussel, F.; Lebranchu, Y. Mycophenolic acid inhibits p38 mitogen-activated protein kinase in human monocyte-derived dendritic cells stimulated by lipopolysaccharide (2009), Transplant. Proc., 41, 698-699.
[Leissing 2016] Leissing, F.; Nomoto, M.; Bocola, M.; Schwaneberg, U.; Tada, Y.; Conrath, U.; Beckers, G.J. Substrate thiophosphorylation by Arabidopsis mitogen-activated protein kinases (2016), BMC Plant Biol., 16, 48.
[Sakurai 2016] Sakurai, T.; Yoshiga, D.; Ariyoshi, W.; Okinaga, T.; Kiyomiya, H.; Furuta, J.; Yoshioka, I.; Tominaga, K.; Nishihara, T. Essential role of mitogen-activated protein kinases in IL-17A-induced MMP-3 expression in human synovial sarcoma cells (2016), BMC Res. Notes, 9, 68.
[Koeberle 2015] Koeberle, A.; Pergola, C.; Shindou, H.; Koeberle, S.C.; Shimizu, T.; Laufer, S.A.; Werz, O. Role of p38 mitogen-activated protein kinase in linking stearoyl-CoA desaturase-1 activity with endoplasmic reticulum homeostasis (2015), FASEB J., 29, 2439-2449.
[Asif 2014] Asif, M.; Lakhwani, D.; Pathak, S.; Bhambhani, S.; Bag, S.; Trivedi, P. Genome-wide identification and expression analysis of the mitogen-activated protein kinase gene family from banana suggest involvement of specific members in different stages of fruit ripening (2014), Funct. Integr. Genomics, 14, 161-175.
[Ma 2014] Ma, B.; Wells, A. The mitogen-activated protein (MAP) kinases p38 and extracellular signal-regulated kinase (ERK) are involved in hepatocyte-mediated phenotypic switching in prostate cancer cells (2014), J. Biol. Chem., 289, 11153-11161.
[Han 2014] Han, S.; Wang, C.; Wang, W.; Jiang, J. Mitogen-activated protein kinase 6 controls root growth in Arabidopsis by modulating Ca2+-based Na+ flux in root cell under salt stress (2014), J. Plant Physiol., 171, 26-34.
[Kohoutova 2015] Kohoutova, L.; Kourova, H.; Nagy, S.K.; Volc, J.; Halada, P.; Meszaros, T.; Meskiene, I.; Boegre, L.; Binarova, P. The Arabidopsis mitogen-activated protein kinase 6 is associated with gamma-tubulin on microtubules, phosphorylates EB1c and maintains spindle orientation under nitrosative stress (2015), New Phytol., 207, 1061-1074.
[Kang 2015] Kang, S.; Yang, F.; Li, L.; Chen, H.; Chen, S.; Zhang, J. The Arabidopsis transcription factor brassinosteroid insensitive1-ethyl methanesulfonate-suppressor1 is a direct substrate of mitogen-activated protein kinase6 and regulates immunity (2015), Plant Physiol., 167, 1076-1086.
[Naidu 2016] Naidu, S.; Sutherland, C.; Zhang, Y.; Risco, A.; de la Vega, L.; Caunt, C.; Hastie, C.; Lamont, D.; Torrente, L.; Chowdhry, S.; Benjamin, I.; Keyse, S.; Cuenda, A.; Dinkova-Kostovaa, A. Heat shock factor 1 is a substrate for p38 mitogen-activated protein kinases (2016), Mol. Cell. Biol., 36, 2403-2417 .
[Rayapuram 2018] Rayapuram, N.; Bigeard, J.; Alhoraibi, H.; Bonhomme, L.; Hesse, A.; Vinh, J.; Hirt, H.; Pflieger, D. Quantitative phosphoproteomic analysis reveals shared and specific targets of Arabidopsis mitogen-activated protein kinases (MAPKs) MPK3, MPK4, and MPK6 (2018), Mol. Cell. Proteomics, 17, 61-80 .
[Qin 2018] Qin, W.; Li, S.; Miao, Y.; Shi, Q.; Wang, Y.; Li, J.; Chen, Z.; Wang, J.; Ling, C. Triptolide induces mitochondrial apoptosis through modulating dual specificity phosphatase 1/mitogen-activated protein kinases cascade in osteosarcoma cells (2018), Neoplasma, 65, 21-33 .
[Chen 2018] Chen, L.; Yang, D.; Zhang, Y.; Wu, L.; Zhang, Y.; Ye, L.; Pan, C.; He, Y.; Huang, L.; Ruan, Y.L.; Lu, G. Evidence for a specific and critical role of mitogen-activated protein kinase 20 in uni-to-binucleate transition of microgametogenesis in tomato (2018), New Phytol., 219, 176-194 .
[Ding 2018] Ding, H.; He, J.; Wu, Y.; Wu, X.; Ge, C.; Wang, Y.; Zhong, S.; Peiter, E.; Liang, J.; Xu, W. The tomato mitogen-activated protein kinase SlMPK1 is as a negative regulator of the high-temperature stress response (2018), Plant Physiol., 177, 633-651 .